Neuronal dysfunction leads to Neurological disorder
Key event relationship 2941, AOP-Wiki
Upstream event: Neuronal dysfunction
Downstream event: Neurological disorder

Part of:
- Neuron defect induced early behavioral change (AOP 471)
- Increased LCN2/iron complex leading to neurological disorders (AOP 498)